1a,11b-Dihydro-4,9-dimethylbenz[a]anthra[3,4-b]oxirene (cpd20745) in ModelSEED biochemistry

formula C20H16O, charge 0, mass 272.0; SMILES Cc1c2ccccc2c(C)c2c3c(ccc12)C1OC1C=C3; InChIKey UZKWBBZEYBCHIN-UHFFFAOYSA-N

KEGG C19489

Formed in:
- NADPH + O2 + H+ + 7,12-Dimethylbenz[a]anthracene => H2O + NADP + 1a,11b-Dihydro-4,9-dimethylbenz[a]anthra[3,4-b]oxirene (rxn16253, EC 1.14.14.1)
Consumed in:
- H2O + 1a,11b-Dihydro-4,9-dimethylbenz[a]anthra[3,4-b]oxirene <=> trans-3,4-Dihydro-3,4-dihydroxy-7,12-dimethylbenz[a]anthracene (rxn16254, EC 3.3.2.9)